STX1A (Homo sapiens): relations recorded in PANTHER
These relations were computed from reaction records, so a cited paper may support only one of the underlying steps.

STX1A catalyses a step that precedes the step catalysed by ACHE [PMID 1748670, 11053835, 12519779, 16990140, 17478680, 17891149 and 1 more]; BCHE [PMID 1748670, 11053835, 12519779, 16990140, 17478680, 17891149 and 1 more].